Drug: DaxibotulinumtoxinA (USAN)
KEGG drug D10921
Also called: DaxibotulinumtoxinA-lanm; Daxxify (TN)

## Properties
  Formula: C6708H10359N1729O1995S32
  Exact mass: 148080.3354
  Mol weight: 148171.53

## Efficacy
  Antimigraine, Skeletal muscle relaxant

## Targets
  SNAP25

## Pathways of the targets
  Synaptic vesicle cycle (hsa04721)

## Class
  Musculo-skeletal system agent
  DG02029  Muscle relaxant
  DG01696  Peripherally-acting muscle relaxant
  DG03117  Nondepolarizing neuromuscular blocking agent

## Classification
  Anatomical Therapeutic Chemical (ATC) classification > M MUSCULO-SKELETAL SYSTEM > M03 MUSCLE RELAXANTS > M03A MUSCLE RELAXANTS, PERIPHERALLY ACTING AGENTS > M03AX Other muscle relaxants, peripherally acting agents > M03AX01 Botulinum toxin
  USP drug classification > Dermatological Agents > Dermatological Agents, Other > Dermatological Agents, Miscellaneous > Daxibotulinumtoxin A
  Drug groups > Musculo-skeletal system agent > DG02029  Muscle relaxant > DG01696  Peripherally-acting muscle relaxant > DG03117  Nondepolarizing neuromuscular blocking agent > DG00772  Botulinum toxin
  Target-based classification of drugs > Not elsewhere classified > Organismal systems > Nervous system > SNAP25
  New drug approvals in the USA [br08319.html] > New molecular entities and new therapeutic biological products
  New drug approvals in the USA, Europe and Japan [br08328.html] > Approval dates by FDA, EMA and PMDA

## Comment
  Treatment of galbellar lines, cervical dystonia, lateral canthal lines, migraine headaches and hyperhidrosis
  ATC code: M03AX01
  Chemical structure group: DG00772
  Product (DG00772): D00783<JP/US> D02735<US> D11405<US> D08957<US> D10012<JP/US> D10949<US>

## Cross-references
  CAS: 93384-43-1
  PubChem: 342581778
